Organism: Mus musculus
Source: TRRUST v2
Content: regulatory links found by sentence-based text mining and checked by hand

Targets, direction not stated (8):
- H2-Oa (histocompatibility 2, O region alpha locus): PMID 11258423
- H2-DMa (histocompatibility 2, class II, locus DMa): PMID 11258423
- H2-Ea (histocompatibility 2, class II antigen E alpha): PMID 11258423
- H2-DMb1 (histocompatibility 2, class II, locus Mb1): PMID 11258423
- H2-Ob (histocompatibility 2, O region beta locus): PMID 11258423
- H2-Eb1 (histocompatibility 2, class II antigen E beta): PMID 11258423
- H2-Ab1 (histocompatibility 2, class II antigen A, beta 1): PMID 11258423
- H2-Aa (histocompatibility 2, class II antigen A, alpha): PMID 11258423

Transcription factor: Rfxap (regulatory factor X-associated protein)
